Glycerophospholipid metabolism in Escherichia coli (strain K12)

Class: Membrane lipid metabolism

Member: Glycerol-3-phosphate dehydrogenase [NAD(P)+], gene gpsA (b3608), UniProt P0A6S7, EC 1.1.1.94
  dihydroxyacetone phosphate + NADH + H(+) => sn-glycerol 3-phosphate + NAD(+) [RHEA:11092] PMID:28326
  dihydroxyacetone phosphate + NADPH + H(+) => sn-glycerol 3-phosphate + NADP(+) [RHEA:11096] PMID:28326, PMID:355254
  Regulation: Is allosterically inhibited by G3P, the product of the reaction.
  Location: Cytoplasm
  Function: Catalyzes the reduction of the glycolytic intermediate dihydroxyacetone phosphate (DHAP) to sn-glycerol 3-phosphate (G3P), the key precursor for phospholipid synthesis (PubMed:28326, PubMed:355254, PubMed:4597451). Is able to use both NADPH and NADH with similar efficiency. Can also catalyze the reverse reaction in vitro (PubMed:28326).
  Evidence for the pathway: by sequence model
